MNXR172439: N-hydroxyarylamine O-acetyltransferase

Reaction: 2-Acetoxyamino-6-methyldipyrido(1,2-a-3',2'-d)imidazole + CoA = 2-Hydroxyamino-6-methyldipyrido(1,2-a-3',2'-d)imidazole + acetyl-CoA
Not balanced or not checked.
EC numbers: 2.3.1.118 (N-hydroxyarylamine O-acetyltransferase)

The same reaction in each source database:
- SABIO-RK 14597: Acetyl-CoA + 2-Hydroxyamino-6-methyldipyrido(1,2-a-3',2'-d)imidazole = Coenzyme A + 2-Acetoxyamino-6-methyldipyrido(1,2-a-3',2'-d)imidazole
